Source: MetaCyc pathway diagram

Processes:
1. IPP + DMAPP => neryl diphosphate + diphosphate
   catalysed by: neryl diphosphate synthase
2. neryl diphosphate => diphosphate + β-phellandrene
   catalysed by: β-phellandrene synthase 1
3. neryl diphosphate => diphosphate + (+)-2-carene
   catalysed by: β-phellandrene synthase 1
4. neryl diphosphate => (-)-α-pinene + diphosphate
   catalysed by: β-phellandrene synthase 1
5. neryl diphosphate => diphosphate + (4S)-limonene
   catalysed by: β-phellandrene synthase 1
6. neryl diphosphate => α-terpinene + diphosphate
   catalysed by: β-phellandrene synthase 1
7. neryl diphosphate => α-phellandrene + diphosphate
   catalysed by: β-phellandrene synthase 1

This is the pathway trichome monoterpenes biosynthesis

Identifier: PWY-6447
